MNXR180707: sucrose glucohydrolase (glc-B)

Reaction: sucrose (MNXM1104180) + H2O (WATER) = beta-D-glucose (MNXM1364060) + beta-D-fructose (MNXM1364098)
Mass and charge balanced.

The same reaction in each source database:
- ModelSEED rxn34784 (sucrose glucohydrolase (glc-B); R_SGHB): H2O + Sucrose = beta-D-Glucose + beta-D-Fructose
